Pathway: L-methionine biosynthesis via de novo pathway
Organism: Methanocorpusculum labreanum (strain ATCC 43576 / DSM 4855 / Z)

Class: Amino-acid biosynthesis

Sub-pathway: O-acetyl-L-homoserine from L-homoserine
Step 1 of 1: Homoserine O-acetyltransferase, gene metXA (Mlab_0545), UniProt A2SQW3, EC 2.3.1.31
  L-homoserine + acetyl-CoA = O-acetyl-L-homoserine + CoA [RHEA:13701] PMID:28581482
  Location: Cytoplasm
  Function: Transfers an acetyl group from acetyl-CoA to L-homoserine, forming acetyl-L-homoserine.
  Evidence for the pathway: by sequence model
